Text mining of the figure suggests these Homo sapiens genes: ATF4, EIF2AK3, EIF2AK2, EIF2AK4, PPP1CB, PPP1CC, PPP1R15B, PPP1R15A, EIF2AK1, DDIT3, BBC3, PMAIP1

Caption: Overview of the integrated stress response pathway. Distinct cellular stresses cause the phosphorylation and activation the eIF2α kinases PERK, PKR, GCN2 and HRI. The eIF2α kinases phosphorylate Ser51 of eIF2α which leads to suppression of global protein synthesis but selective enhancement of translation of some mRNAs, such as that encoding ATF4. ATF4 is a transcription factor that activates genes which regulate cellular responses to stress signals to determine cell fate. Additionally, in a negative feedback loop, ATF4 drives the expression of GADD34, a protein phosphatase 1 (PP1) regulatory subunit which forms a complex with the PP1 catalytic subunit (PP1c) to dephosphorylate and inactivate eIF2α. Another PP1 regulatory subunit, CReP, is constitutively expressed independent of ISR signaling and functions to maintain basal levels of de-phosphorylated eIF2α in the absence of stress. Created with BioRender.com
Paper: Targeting the integrated stress response in hematologic malignancies. Gus O. Nwosu, et al. Exp Hematol Oncol. 2022;11:94. PMC9644628, F1
Pathway figure: Targeting the integrated stress response in hematologic malignancies
